MNXR187040: reaction in the MetaNetX namespace

Reaction: H(+) + ADP + 4-(methylamino)butanoate + phosphate = ATP + N-methylpyrrolidin-2-one + 2 H2O
Mass and charge balanced.
Compounds:
- H(+) (MNXM1; mnx:PROTON), H, charge 1, SMILES [H+]
- ADP (MNXM40333; chebi:456216), C10H12N5O10P2, charge -3, SMILES NC1=NC=NC2=C1N=CN2[C@@H]1O[C@H](COP(=O)([O-])OP(=O)([O-])[O-])[C@@H](O)[C@H]1O
- 4-(methylamino)butanoate (MNXM6103; chebi:66882), C5H11NO2, charge 0, SMILES C[NH2+]CCCC(=O)[O-]
- phosphate (MNXM9; chebi:43474), HO4P, charge -2, SMILES [H]OP(=O)([O-])[O-]
- ATP (MNXM3; chebi:30616), C10H12N5O13P3, charge -4, SMILES NC1=NC=NC2=C1N=CN2[C@@H]1O[C@H](COP(=O)([O-])OP(=O)([O-])OP(=O)([O-])[O-])[C@@H](O)[C@H]1O
- N-methylpyrrolidin-2-one (MNXM63883; chebi:7307), C5H9NO, charge 0, SMILES CN1CCCC1=O
- H2O (WATER; mnx:WATER), H2O, charge 0, SMILES [H]O[H]
EC numbers: 3.5.2

The same reaction in each source database:
- MetaCyc RXN-19382: N-methylpyrrolidone + ATP + 2 H2O => 4-methylaminobutanoate + ADP + phosphate + H+
- ModelSEED rxn46732: 2 H2O + ATP + 1-Methyl-2-pyrrolidinone = ADP + Phosphate + H+ + 4-Methylaminobutyrate
